# 7-deoxyloganate 7-hydroxylase
EC 1.14.14.85
Class: Oxidoreductases > Acting on paired donors, with incorporation or reduction of molecular oxygen > With reduced flavin or flavoprotein as one donor, and incorporation of one atom of oxygen into the other donor
Systematic name: 7-deoxyloganate,[reduced NADPH---hemoprotein reductase]:oxygen oxidoreductase (7alpha-hydroxylating)
Also called: CYP72A224 (gene name); 7-deoxyloganin 7-hydroxylase (incorrect); 7-deoxyloganin,[reduced NADPH---hemoprotein reductase]:oxygen oxidoreductase (7alpha-hydroxylating) (incorrect)

Reaction:
* 7-deoxyloganate + [reduced NADPH---hemoprotein reductase] + O2 = loganate + [oxidized NADPH---hemoprotein reductase] + H2O

Reactions in KEGG:
* Deoxyloganin + [Reduced NADPH---hemoprotein reductase] + Oxygen <=> Loganin + [Oxidized NADPH---hemoprotein reductase] + H2O (R03556)
* 7-Deoxyloganate + [Reduced NADPH---hemoprotein reductase] + Oxygen <=> Loganate + [Oxidized NADPH---hemoprotein reductase] + H2O (R05832)

Substrates:
* 7-deoxyloganate; [reduced NADPH---hemoprotein reductase]; O2

Products:
* loganate; [oxidized NADPH---hemoprotein reductase]; H2O

Pathways:
* Monoterpenoid biosynthesis (map00902)
* Metabolic pathways (map01100)
* Biosynthesis of secondary metabolites (map01110)

Comment:
* The enzyme, characterized from the plant Catharanthus roseus, is a cytochrome P-450 (heme-thiolate) enzyme. It catalyses a reaction in the pathway leading to biosynthesis of monoterpenoid indole alkaloids.

Orthologs:
* 7-deoxyloganate 7-hydroxylase (CYP72A224, K23276)

History:
* EC 1.14.14.85 created 2002 as EC 1.14.13.74, transferred 2018 to EC 1.14.14.85, modified 2018

References:
* Katano N et al. 7-Deoxyloganin 7-hydroxylase in Lonicera japonica cell cultures. Phytochemistry 58:53-8 (2001) PMID:11524113
* Miettinen K et al. The seco-iridoid pathway from Catharanthus roseus. Nat Commun 5:3606 (2014) PMID:24710322
